Caspase-mediated cleavage of cytoskeletal proteins

Organism: Homo sapiens
Source: Reactome R-HSA-264870

Caspase-mediated cleavage of a number of proteins in the cortical actin network ( ) microfilament system and others involved in maintenance of the cytoskeletal architecture (vimentin, or Gas2 and plectin) may directly contribute to apoptotic changes in cell shape.
Evidence (PubMed): 17254298, 17599937, 12655297

Parent pathway: Apoptotic cleavage of cellular proteins

Steps (the source gives no order):

Step 1: Caspase-mediated cleavage of plectin-1
Inputs: PLEC
Outputs: PLEC(2396-4684) + PLEC(1-2395)
Takes place in: cytosol
Enzyme or catalyst: active caspase-8, cysteine-type endopeptidase activity (active unit: Caspase-8 dimer) (EC 3.4.22.-)
Plectin is a major cross-linking protein of the three main cytoplasmic filament systems. Caspase-8 mediated cleavage of plectin 1 appears to contribute to disruption of the microfilament system during the early stages of apoptosis (Stegh et al., 2000).
Where:
  active caspase-8 = complex of 2 Caspase-8 dimer
  Caspase-8 dimer = complex of CASP8(385-479), CASP8(217-374)
Evidence (PubMed): 10891503
Follows, from another pathway: Caspase-8 processing within TLR4 complex (in TRIF-mediated programmed cell death); Caspase-8 processing in the DISC (in Ligand-dependent caspase activation)

Step 2: Caspase mediated cleavage of alpha-II-Fodrin
Inputs: SPTAN1
Outputs: SPTAN1(1186-2472) + SPTAN1(1-1185)
Takes place in: cytosol
Enzyme or catalyst: Caspase-3, cysteine-type endopeptidase activity (EC 3.4.22.-)
Apoptosis induced caspases cleave cortical actin network components including fodrin and components of the focal adhesion complex components which links membrane proteins and cortical actin filaments to the extracellular matrix (Janicke et al.,1998). Cleavage of these proteins results in disruption of the cortical cytoskeleton and may contribute to membrane blebbing (see Fischer et al., 2003). The full length 240 kDa alpha-fodrin protein can be cleaved at several sites within its sequence by activated caspases to yield amino-terminal 150 kDa, carboxy-terminal 120 kDa and 35 kDa major products. Cleavage of alpha-II fodrin leads to membrane malfunction and cell shrinkage (Janicke et al., 1998).
Where:
  Caspase-3 = complex of 2 Caspase-3 heterodimer
  Caspase-3 heterodimer = complex of CASP3(29-175), CASP3(176-277)
Evidence (PubMed): 9624143, 12655297
Follows, from another pathway: Activation of caspase-3 (in Ligand-independent caspase activation via DCC); Cleavage of Procaspase-3 by the apoptosome (in Activation of caspases through apoptosome-mediated cleavage); Dissociation of Caspase-3 from DIABLO:XIAP:Caspase-3 (in SMAC(DIABLO)-mediated dissociation of IAP:caspase complexes)

Step 3: Caspase-mediated cleavage of GAS2
Inputs: GAS2
Outputs: GAS2 (1-279) + GAS2 (280-313)
Takes place in: cytosol
Enzyme or catalyst: Caspase-3, Caspase-7, cysteine-type endopeptidase activity (EC 3.4.22.-)
Cleavage of Gas2 during apoptosis is associated with changes of the microfilament system but does not interfere with its ability to bind F-actin (Brancolini et al., 1995).
Where:
  Caspase-3, Caspase-7 = any of Caspase-3, Caspase-7
  Caspase-7 = complex of 2 caspase-7 heterodimer
  caspase-7 heterodimer = complex of CASP7(24-198), CASP7(207-303)
Evidence (PubMed): 10564664, 7489707
Follows, from another pathway: Activation of caspase-3 (in Ligand-independent caspase activation via DCC); Cleavage of Procaspase-3 by the apoptosome (in Activation of caspases through apoptosome-mediated cleavage); Cleavage of Procaspase-7 by the apoptosome (in Activation of caspases through apoptosome-mediated cleavage); Dissociation of Caspase-3 from DIABLO:XIAP:Caspase-3 (in SMAC(DIABLO)-mediated dissociation of IAP:caspase complexes); Dissociation of Caspase-7 from DIABLO:XIAP:Caspase-7 (in SMAC(DIABLO)-mediated dissociation of IAP:caspase complexes)

Step 4: Caspase mediated cleavage of vimentin at IDVD (259)
Inputs: VIM
Outputs: VIM(260-466) + VIM(2-259)
Takes place in: cytosol
Enzyme or catalyst: active caspase-8, cysteine-type endopeptidase activity (active unit: Caspase-8 dimer) (EC 3.4.22.-)
Vimentin is cleaved by several caspases during apoptosis (Morishima et al., 1999, Byun et al., 2001). This clevage disrupts the cytoplasmic network of intermediate filaments and coincides temporally with nuclear fragmentation. Asp259 is recognized and cleaved by caspase-6 (Byun et al., 2001).
Evidence (PubMed): 11423904, 10469173
Follows, from another pathway: Caspase-8 processing within TLR4 complex (in TRIF-mediated programmed cell death); Caspase-8 processing in the DISC (in Ligand-dependent caspase activation)

Step 5: Caspase-mediated cleavage of alpha adducin
Inputs: ADD1
Outputs: ADD1(634-737) + ADD1(1-633)
Takes place in: cytosol
Enzyme or catalyst: Caspase-3, cysteine-type endopeptidase activity (EC 3.4.22.-)
The cortical actin cytoskeletal network is lost during apoptosis. During apoptosis, increased phosphorylation of the actin capping protein alpha-adducin leads to its dissociation from the cytoskeleton. The caspase-3-mediated cleavage cleavage of alpha adducin at Asp-Asp-Ser-Asp(633)-Ala prevents its reassociation (van de Water et al, 2000).
Evidence (PubMed): 10823823
Follows, from another pathway: Activation of caspase-3 (in Ligand-independent caspase activation via DCC); Cleavage of Procaspase-3 by the apoptosome (in Activation of caspases through apoptosome-mediated cleavage); Dissociation of Caspase-3 from DIABLO:XIAP:Caspase-3 (in SMAC(DIABLO)-mediated dissociation of IAP:caspase complexes)

Step 6: Caspase mediated cleavage of HIP-55
Inputs: DBNL
Outputs: DBNL(362-431) + DBNL(1-361)
Takes place in: cytosol
Enzyme or catalyst: Caspase-3, cysteine-type endopeptidase activity (EC 3.4.22.-)
HIP-55 is an actin binding SH3 domain protein that is cleaved by caspase-3. Cleavage results in dissociation of the actin-binding domain from the SH3 domain and may alter cell signaling to and from the actin cytoskeleton. In addition, this cleavage may be involved in the the alteration in cell morphology that occur during apoptosis (Chen et al., 2001).
Evidence (PubMed): 11689006
Follows, from another pathway: Activation of caspase-3 (in Ligand-independent caspase activation via DCC); Cleavage of Procaspase-3 by the apoptosome (in Activation of caspases through apoptosome-mediated cleavage); Dissociation of Caspase-3 from DIABLO:XIAP:Caspase-3 (in SMAC(DIABLO)-mediated dissociation of IAP:caspase complexes)

Step 7: Caspase-mediated cleavage of vimentin at DSVD (85)
Inputs: VIM
Outputs: VIM(86-466) + VIM(2-85)
Takes place in: cytosol
Enzyme or catalyst: Caspase-3, Caspase-7, cysteine-type endopeptidase activity (EC 3.4.22.-)
Vimentin is cleaved by several caspases during apoptosis (Morishima et al., 1999, Byun et al., 2001). This cleavage disrupts the cytoplasmic network of intermediate filaments and coincides temporally with nuclear fragmentation. Caspase-6 recognizes and cleaves C terminal side of Asp-429. Vimentin is cleaved at Asp85 by caspases-3 and -7 (Byun et al., 2001). This clevage generates a pro-apoptotic amino-terminal cleavage product (amino acids 1-85) that amplifies the cell death signal (Byun et al., 2001).
Evidence (PubMed): 11423904, 10469173
Follows, from another pathway: Activation of caspase-3 (in Ligand-independent caspase activation via DCC); Cleavage of Procaspase-3 by the apoptosome (in Activation of caspases through apoptosome-mediated cleavage); Cleavage of Procaspase-7 by the apoptosome (in Activation of caspases through apoptosome-mediated cleavage); Dissociation of Caspase-3 from DIABLO:XIAP:Caspase-3 (in SMAC(DIABLO)-mediated dissociation of IAP:caspase complexes); Dissociation of Caspase-7 from DIABLO:XIAP:Caspase-7 (in SMAC(DIABLO)-mediated dissociation of IAP:caspase complexes)

Step 8: Caspase-mediated cleavage of vimentin at TNLD (429)
Inputs: VIM
Outputs: VIM(2-429) + VIM(430-466)
Takes place in: cytosol
Enzyme or catalyst: active caspase-6, cysteine-type endopeptidase activity (EC 3.4.22.-)
Vimentin is cleaved by several caspases during apoptosis (Morishima et al., 1999, Byun et al., 2001). This clevage disrupts the cytoplasmic network of intermediate filaments and coincides temporally with nuclear fragmentation. Caspase-6 recognizes and cleaves C terminal side of Asp-429.
Where:
  active caspase-6 = complex of 2 caspase-6 heterodimer
  caspase-6 heterodimer = complex of CASP6(194-293), CASP6(24-179)
Evidence (PubMed): 11423904, 10469173

Step 9: Caspase-mediated cleavage of gelsolin
Inputs: GSN
Outputs: GSN(28-403) + GSN(404-782)
Takes place in: cytosol
Enzyme or catalyst: Caspase-3, cysteine-type endopeptidase activity (EC 3.4.22.-)
Gelsolin is cleaved by caspase-3 generating a constitutively
active fragment that can depolymerize F-actin contributing to actin cytoskeletal collapse (Kothakota et al., 1997)
Evidence (PubMed): 9930654, 9323209
Follows, from another pathway: Activation of caspase-3 (in Ligand-independent caspase activation via DCC); Cleavage of Procaspase-3 by the apoptosome (in Activation of caspases through apoptosome-mediated cleavage); Dissociation of Caspase-3 from DIABLO:XIAP:Caspase-3 (in SMAC(DIABLO)-mediated dissociation of IAP:caspase complexes)

Step 10: Caspase-mediated cleavage of Tau
Inputs: MAPT
Outputs: MAPT(422-758) + MAPT(2-421)
Takes place in: cytosol
Enzyme or catalyst: Caspase-3, cysteine-type endopeptidase activity (EC 3.4.22.-)
Caspase-3 cleaves Tau at position 421 in vitro producing an N-terminal fragment that functions as an apoptotic effector (Fasulo et al., 2000).
Evidence (PubMed): 10899937
Follows, from another pathway: Activation of caspase-3 (in Ligand-independent caspase activation via DCC); Cleavage of Procaspase-3 by the apoptosome (in Activation of caspases through apoptosome-mediated cleavage); Dissociation of Caspase-3 from DIABLO:XIAP:Caspase-3 (in SMAC(DIABLO)-mediated dissociation of IAP:caspase complexes)

Genes (12): ADD1, CASP3, CASP6, CASP7, CASP8, DBNL, GAS2, GSN, MAPT, PLEC, SPTAN1, VIM